A biosynthetic gene cluster
Organism: Streptomyces sp. ZS0098 (NCBI taxon 1904044)
Biosynthetic class: ribosomal, RiPP
Locus: MKCP01000045.1, positions 18549-34000. Evidence linking the locus to the compound: Heterologous expression
Annotation: completeness unknown, quality questionable.

Genes, in cluster order
- BIU87_04115 (RMI87904.1; 296 aa, + strand): dihydrodipicolinate synthase family protein
- BIU87_04120 (RMI87905.1; 333 aa, + strand): proline racemase
- BIU87_04125 (RMI87906.1; 222 aa, + strand): GntR family transcriptional regulator. predicted role: regulatory
- BIU87_04130 (RMI88548.1; 325 aa, + strand): LacI family transcriptional regulator. predicted role: regulatory
- BIU87_04135 (RMI87907.1; 447 aa, + strand): sugar ABC transporter substrate-binding protein. predicted role: biosynthetic, additional
- BIU87_04140 (RMI87908.1; 316 aa, + strand): ABC transporter permease. predicted role: transport
- BIU87_04145 (RMI87909.1; 288 aa, + strand): ABC transporter permease. predicted role: transport
- BIU87_04150 (RMI87910.1; 525 aa, + strand): alpha-glucosidase. predicted role: biosynthetic, additional; domains Alpha-amylase
- BIU87_04155 (RMI87911.1; 304 aa, - strand): sulfate ABC transporter permease. predicted role: transport
- BIU87_04160 (RMI87912.1; 265 aa, - strand): sulfate ABC transporter ATP-binding protein. predicted role: transport
- BIU87_04165 (RMI87913.1; 368 aa, - strand): sulfate ABC transporter substrate-binding protein
- BIU87_04170 (RMI87914.1; 152 aa, - strand): Rrf2 family transcriptional regulator
- BIU87_04175 (101 aa, - strand): hypothetical protein
- BIU87_04180 (RMI87915.1; 197 aa, - strand): transcriptional regulator

References: PMID 30795576, doi:10.3390/md17020127

This cluster makes aborycin (MIBiG BGC0002285).

Compounds
- aborycin: SMILES CCC(C)C1C(=O)NCC(=O)NC(C(=O)NC2CSSCC(NC(=O)C(NC(=O)C(NC(=O)C(NC(=O)C(NC(=O)CNC(=O)C3CSSCC(C(=O)NC(C(=O)NCC(=O)N1)CC(C)C)NC(=O)CC(C(=O)NC(C(=O)NC(C(=O)NCC(=O)N3)C)CC4=CC=CC=C4)NC(=O)C(NC2=O)CC(=O)N)CC5=CC=C(C=C5)O)C)C(C)C)C(C)C)C(=O)NC(CC6=CC=CC=C6)C(=O)NC(CC7=CNC8=CC=CC=C87)C(=O)O)CO; bioactivity: antibacterial at 2.0 µg/mL; database ids npatlas:NPA013246